L-methionine biosynthesis via salvage pathway in Buchnera aphidicola subsp. Acyrthosiphon pisum (strain 5A)

Class: Amino-acid biosynthesis

Sub-pathway: S-methyl-5-thio-alpha-D-ribose 1-phosphate from S-methyl-5'-thioadenosine (hydrolase route)
Step 1 of 2: 5'-methylthioadenosine/S-adenosylhomocysteine nucleosidase, gene mtnN (BUAP5A_207), UniProt B8D909, EC 3.2.2.9
  S-adenosyl-L-homocysteine + H2O = S-(5-deoxy-D-ribos-5-yl)-L-homocysteine + adenine [RHEA:17805]
  S-methyl-5'-thioadenosine + H2O = 5-(methylsulfanyl)-D-ribose + adenine [RHEA:13617]
  5'-deoxyadenosine + H2O => 5-deoxy-D-ribose + adenine [RHEA:29859]
  Function: Catalyzes the irreversible cleavage of the glycosidic bond in both 5'-methylthioadenosine (MTA) and S-adenosylhomocysteine (SAH/AdoHcy) to adenine and the corresponding thioribose, 5'-methylthioribose and S-ribosylhomocysteine, respectively. Also cleaves 5'-deoxyadenosine, a toxic by-product of radical S-adenosylmethionine (SAM) enzymes, into 5-deoxyribose and adenine. Thus, is required for in vivo function of the radical SAM enzymes biotin synthase and lipoic acid synthase, that are inhibited by 5'-deoxyadenosine accumulation.
  Evidence for the pathway: by sequence model
